Ligand: LYPD6
Organism: Homo sapiens
Protein name: Ly6/PLAUR domain-containing protein 6

Receptors in cell-cell communication lists:
1. IL20RA (Interleukin-20 receptor subunit alpha): listed by NicheNet v2